SBML model, repository sybila/biodivine-boolean-models: Renin angiotensin (part 1 of 2)

Organism: Homo sapiens


Species
- ACE2:AGTR1_complex: symbol csa4; levels 0-1; hgnc HGNC:13557
- ACE2-Spike complex_complex: symbol csa5; levels 0-1
- MAS1:AGTR1_complex: symbol csa9; levels 0-1; hgnc HGNC:6899
- angiotensin I_simple_molecule: symbol sa21; levels 0-1; CHEBI:2718
- angiotensin 1-9_simple_molecule: symbol sa22; levels 0-1; CHEBI:80128
- angiotensin II_simple_molecule_cytoplasm: symbol sa23; levels 0-1; CHEBI:48432
- angiotensin 1-7_simple_molecule_cytoplasm: symbol sa24; levels 0-1; CHEBI:55438
- AGTR2_cytoplasm: symbol sa25; levels 0-1; hgnc HGNC:338
- AGTR1_cytoplasm: symbol sa26; levels 0-1; fixed; hgnc HGNC:336
- MAS1_cytoplasm: symbol sa27; levels 0-1; hgnc HGNC:6899
- ACE_cytoplasm: symbol sa28; levels 0-1; fixed; hgnc HGNC:2707
- ACE_cytoplasm: symbol sa29; levels 0-1; hgnc HGNC:2707
- ACE2_cytoplasm: symbol sa30; levels 0-1; hgnc HGNC:13557
- angiotensin 1-5_simple_molecule: symbol sa32; levels 0-1; CHEBI:80129
- AGT: symbol sa34; levels 0-1; hgnc HGNC:333
- Calcitriol_simple_molecule_cell: symbol sa37; levels 0-1; fixed; CHEBI:17823
- S: symbol sa38; levels 0-1; fixed; UniProt P0DTC2 S; UniProt P59594 S
- MME_cytoplasm: symbol sa39; levels 0-1; fixed; hgnc HGNC:7154
- TMPRSS2: symbol sa40; levels 0-1; hgnc HGNC:11876
- ADAM17: symbol sa43; levels 0-1; fixed; hgnc HGNC:195
- sex, male_phenotype_default_compartment: symbol sa44; levels 0-1; fixed
- Camostat mesilate_drug: symbol sa45; levels 0-1; fixed; CHEBI:135632
- PRCP: symbol sa47; levels 0-1; fixed; hgnc HGNC:9344
- THOP1: symbol sa48; levels 0-1; fixed; hgnc HGNC:11793
- alamandine_simple_molecule: symbol sa49; levels 0-1; PubChem 44192273
- MRGPRD_cytoplasm: symbol sa50; levels 0-1; hgnc HGNC:29626
- angiotensin A_simple_molecule: symbol sa51; levels 0-1; KEGG C20970; PubChem 91691124
- aging_phenotype: symbol sa54; levels 0-1; fixed; GO:0007568
- vasoconstriction_phenotype: symbol sa56; levels 0-1
- inflammatory response_phenotype: symbol sa61; levels 0-1; GO:0006954
- angiotensin III_simple_molecule: symbol sa62; levels 0-1; CHEBI:89666
- angiotensin IV_simple_molecule: symbol sa63; levels 0-1; CHEBI:80127
- ENPEP_cytoplasm: symbol sa64; levels 0-1; hgnc HGNC:3355
- ANPEP : symbol sa65; levels 0-1; fixed; hgnc HGNC:500
- Lisinopril_drug: symbol sa66; levels 0-1; fixed; CHEBI:43755
- Losartan_drug: symbol sa69; levels 0-1; fixed; CHEBI:6541
- CGP42112A_drug: symbol sa70; levels 0-1; fixed; CHEBI:147302
- REN: symbol sa71; levels 0-1; hgnc HGNC:9958
- ACE2, soluble: symbol sa73; levels 0-1; hgnc ACE2
- MAS1_cytoplasm: symbol sa77; levels 0-1; hgnc HGNC:6899
- AGTR2_cytoplasm: symbol sa79; levels 0-1; fixed; hgnc HGNC:338
- MRGPRD_cytoplasm: symbol sa94; levels 0-1; fixed; hgnc HGNC:29626
- angiotensin II_simple_molecule_default_compartment: symbol sa95; levels 0-1; CHEBI:48432
- angiotensin 1-7_simple_molecule_default_compartment: symbol sa96; levels 0-1; CHEBI:55438
- ACE2_cytoplasm: symbol sa98; levels 0-1; hgnc HGNC:13557
- ACE_cytoplasm: symbol sa100; levels 0-1; hgnc HGNC:2707
- AGTR1_cytoplasm: symbol sa102; levels 0-1; hgnc HGNC:336
- PREP: symbol sa120; levels 0-1; fixed; hgnc HGNC:9358
- angiotensin 1-12_simple_molecule: symbol sa121; levels 0-1; fixed
- CMA1: symbol sa122; levels 0-1; fixed; hgnc HGNC:2097
- androgen_simple_molecule: symbol sa132; levels 0-1; fixed; CHEBI:50113
- ethynylestradiol_simple_molecule: symbol sa134; levels 0-1; fixed; CHEBI:4903
- CTSD: symbol sa136; levels 0-1; fixed; hgnc HGNC:2529
- CTSG: symbol sa137; levels 0-1; fixed; hgnc HGNC:2532
- angiotensin 1-4_simple_molecule: symbol sa138; levels 0-1
- AGTR1_cytoplasm: symbol sa140; levels 0-1; hgnc HGNC:336
- KLK1: symbol sa144; levels 0-1; fixed; hgnc HGNC:6357
- ACE_cytoplasm: symbol sa146; levels 0-1; hgnc HGNC:2707
- LNPEP_cytoplasm: symbol sa152; levels 0-1; fixed; hgnc HGNC:6656
- LNPEP_cytoplasm: symbol sa156; levels 0-1; hgnc HGNC:6656
- oxidative stress_phenotype: symbol sa157; levels 0-1; GO:0006979
- AR234960_drug: symbol sa159; levels 0-1; fixed; PubChem 146025955
- angiotensin 3-7_simple_molecule: symbol sa160; levels 0-1
- QGC001_drug: symbol sa161; levels 0-1; fixed
- ENPEP_cytoplasm: symbol sa162; levels 0-1; fixed; hgnc HGNC:3355
- SARS-CoV-2 infection_phenotype: symbol sa165; levels 0-1; fixed
- viral replication cycle_phenotype: symbol sa166; levels 0-1
- AGTR1_cytoplasm: symbol sa167; levels 0-1; fixed; hgnc HGNC:336
- ACE2_gene: symbol sa168; levels 0-1; fixed; hgnc HGNC:13557
- estradiol_simple_molecule_cytoplasm: symbol sa169; levels 0-1; fixed; CHEBI:16469
- fibrosis_phenotype: symbol sa171; levels 0-1
- thrombosis_phenotype: symbol sa172; levels 0-1
- neurodegeneration_phenotype: symbol sa190; levels 0-1
- ABO blood group system_phenotype: symbol sa192; levels 0-1; fixed
- sex, male_phenotype_default_compartment: symbol sa193; levels 0-1; fixed
- MME_cytoplasm: symbol sa194; levels 0-1
- aldosterone_simple_molecule: symbol sa195; levels 0-1; CHEBI:27584
- cognition_phenotype: symbol sa197; levels 0-1
- estradiol_simple_molecule_cytoplasm: symbol sa200; levels 0-1; fixed; CHEBI:16469
- Calcitriol_simple_molecule_cytoplasm: symbol sa201; levels 0-1; fixed; CHEBI:17823
- hypertension_phenotype: symbol sa202; levels 0-1; fixed
-  Diabetes mellitus, type II_phenotype: symbol sa203; levels 0-1; fixed
- AGTR1_cytoplasm: symbol sa204; levels 0-1; fixed; hgnc HGNC:336
- pulmonary edema_phenotype: symbol sa208; levels 0-1
- platelet aggregation_phenotype: symbol sa209; levels 0-1; GO:0070527

Logical rules
- ACE2:AGTR1_complex: level 1 if sa26 = 1 and sa23 = 0; otherwise 0
   inputs: AGTR1_cytoplasm (sa26) (activates), angiotensin II_simple_molecule_cytoplasm (inhibits)
   PMID 25225202
   Because AT1R seems to be essential for Ang-II–mediated ACE2 internalization, we also tested whether ACE2 and AT1R physically interact. Coimmunoprecipitation experiments confirmed this dimerization in control conditions (Figure 5B, second lane). However, Ang-II treatment decreased this interaction in a time-dependent manner [...]. PMID:25225202
- ACE2-Spike complex_complex: level 1 if sa30 = 1 and sa38 = 1 or sa38 = 1 and sa40 = 1 and sa45 = 0; otherwise 0
   inputs: ACE2_cytoplasm (sa30) (activates), S (activates), Camostat mesilate_drug (inhibits), TMPRSS2 (activates)
   PMID 32275855, PMID 32142651
   Recently, ACE2 was reported as an entry receptor for SARS-CoV-2. In this study, we present the crystal structure of the C-terminal domain of SARS-CoV-2 (SARS-CoV-2-CTD) spike (S) protein in complex with human ACE2 (hACE2), which reveals a hACE2-binding mode similar overall to that observed for SARS-CoV. PMID:32275855 SARS-CoV-2 can use TMPRSS2 for S protein priming and camostat mesylate, an inhibitor of TMPRSS2, blocks SARS-CoV-2 infection of lung cells. PMID:32142651
- MAS1:AGTR1_complex: level 1 if sa140 = 1; otherwise 0
   inputs: AGTR1_cytoplasm (sa140) (activates)
   PMID 15809376
   The G-protein-coupled receptor Mas, encoded by the Mas proto-oncogene, has been identified as an endogenous receptor for the heptapeptide angiotensin-(1-7); however, the receptor is also suggested to be involved in actions of angiotensin II. The study tested whether this could be mediated indirectly through an interaction with the angiotensin II type 1 receptor, AT1. In transfected mammalian cells, Mas was not activated by angiotensin II; however, AT1 receptor-mediated, angiotensin II-induced production of inositol phosphates and mobilization of intracellular Ca2+ was diminished by 50% after c
- angiotensin I_simple_molecule: level 1 if sa34 = 1 and sa71 = 1 or sa121 = 1 and sa29 = 1 or (sa136 = 1 or sa137 = 1) and sa34 = 1; otherwise 0
   inputs: AGT (activates), REN (activates), angiotensin 1-12_simple_molecule (activates), ACE_cytoplasm (sa29) (activates), CTSD (activates), CTSG (activates)
   PMID 10585461, PMID 22490446, PMID 6172448
   Role_of_spike_ACE2_interaction_in_pulmonary_blood_pressure_regulation_v3.xml) Renin provides only one known function, to cleave the 10-amino acid precursor peptide angiotensin I (Ang-I),1 from the N terminus of mature angiotensinogen (AGT). PMID:10585461 The study characterized Ang-(1-12) metabolism in the serum and kidney of the mRen2.Lewis rat, a model of high circulating renin and ACE expression. Ang-(1-12) processing to serum did not reveal the participation of renin; however, serum ACE readily converted Ang-(1-12) to Ang I with subsequent metabolism to Ang II. Ang I and Ang II forming act
- angiotensin 1-9_simple_molecule: level 1 if sa21 = 1 and sa30 = 1; otherwise 0
   inputs: angiotensin I_simple_molecule (activates), ACE2_cytoplasm (sa30) (activates)
   PMID 10969042
   Recombinant ACE2 hydrolyzes the carboxy terminal leucine from angiotensin I to generate angiotensin 1-9, which is converted to smaller angiotensin peptides by ACE in vitro and by cardiomyocytes in culture. PMID:10969042
- angiotensin II_simple_molecule_cytoplasm: level 1 if sa21 = 1 and sa29 = 1 or sa38 = 1 or sa121 = 1 and sa122 = 1 or sa21 = 1 and sa122 = 1 or sa21 = 1 and sa144 = 1; otherwise 0
   inputs: angiotensin I_simple_molecule (activates), ACE_cytoplasm (sa29) (activates), S (activates), angiotensin 1-12_simple_molecule (activates), CMA1 (activates), KLK1 (activates)
   PMID 10969042, PMID 16007097, PMID 19375596, PMID 22180785, PMID 2266130, PMID 6555043
   ACE2 and ACE catalytic activity has been analyzed in CHO cells expressing human ACE2. ACE converted the decapeptide Ang I to Ang II. ACE2, in contrast, converted Ang I to the nonapeptide Ang1-9. PMID:10969042 ACE2 functions as a carboxypeptidase, cleaving a single residue from angiotensin I (AngI), generating Ang1-9, and a single residue from angiotensin II (AngII) to generate Ang1-7. The ACE2 homologue ACE, by contrast, cleaves the decapeptide AngI into the octapeptide AngII. Thus, ACE2 counterbalances the function of ACE and negatively regulates AngII production. To test whether Spike-Fc inj
- angiotensin 1-7_simple_molecule_cytoplasm: level 1 if (sa100 = 1 or sa39 = 1) and sa22 = 1 or (sa30 = 1 or sa47 = 1) and sa23 = 1 or sa21 = 1 and sa39 = 1 or sa121 = 1 and sa39 = 1 or sa21 = 1 and sa48 = 1 or sa21 = 1 and sa120 = 1; otherwise 0
   inputs: angiotensin 1-9_simple_molecule (activates), ACE_cytoplasm (sa100) (activates), MME_cytoplasm (sa39) (activates), angiotensin II_simple_molecule_cytoplasm (activates), ACE2_cytoplasm (sa30) (activates), PRCP (activates), angiotensin I_simple_molecule (activates), angiotensin 1-12_simple_molecule (activates), THOP1 (activates), PREP (activates)
   PMID 15283675, PMID 23392115, PMID 15283675, PMID 22490446, PMID 24041943, PMID 1310484
   Ang (1–7) can be generated by the action of ACE2 on Ang II or by the metabolism of Ang (1–9) by ACE and NEP (MME) in CHO cells transfected with human ACE and MME. Ang (1–9) was a better substrate for NEP than ACE. PMID:15283675 The main role of ACE2 is the degradation of Ang II resulting in the formation of angiotensin 1-7 (Ang 1-7) which opposes the actions of Ang II. PMID:22536270 ACE2 metabolizes ANG II to Ang 1-7 in the kidney at neutral and basic pH, while prolylcarboxypeptidase catalyzes the same reaction at acidic pH. PMID:23392115 Ang I can be cleaved by NEP (MME) to Ang (1–7) in CHO c
- AGTR2_cytoplasm (sa25): level 1 if sa79 = 1 and sa70 = 1 or (sa23 = 1 or sa51 = 1) and sa79 = 1 or sa79 = 1 and sa24 = 1 or sa79 = 1 and sa22 = 1; otherwise 0
   inputs: AGTR2_cytoplasm (sa79) (activates), CGP42112A_drug (activates), angiotensin II_simple_molecule_cytoplasm (activates), angiotensin A_simple_molecule (activates), angiotensin 1-7_simple_molecule_cytoplasm (activates), angiotensin 1-9_simple_molecule (activates)
   PMID 25014541, PMID 17630322, PMID 17138938, PMID 15767466, PMID 30048754
   Although treatment with AGTR1 antagonist (losartan) or AGTR2 agonist (CGP42112A) inhibits tumor progression in several cancer cells, their combined treatment has not been reported. PMID:25014541 Angiotensin II (ANGII) signaling, mediated via angiotensin II receptor type 1 (AGTR1) or type 2 (AGTR2), controls tissue remodeling in fibrosis, but the relevance of AGTR2 remains elusive. PMID:17630322 Chronic activation of the myocardial renin angiotensin system (RAS) elevates the local level of angiotensin II (Ang II) thereby inducing pathological cardiac hypertrophy, which contributes to heart fail
- MAS1_cytoplasm (sa27): level 1 if sa77 = 1 and sa32 = 1 or sa77 = 1 and sa159 = 1 or sa77 = 1 and sa24 = 1; otherwise 0
   inputs: MAS1_cytoplasm (sa77) (activates), angiotensin 1-5_simple_molecule (activates), AR234960_drug (activates), angiotensin 1-7_simple_molecule_cytoplasm (activates)
   PMID 27660028, PMID 29287092, PMID 27217404
   Angiotensin-(1-5) [Ang-(1-5)], which is a metabolite of Angiotensin-(1-7) [Ang-(1-7)] catalyzed by angiotensin-converting enzyme (ACE), is a pentapeptide of the renin-angiotensin system (RAS). It has been reported that Ang-(1-7) and Ang-(1-9) stimulate the secretion of atrial natriuretic peptide (ANP) via Mas receptor (Mas R) and Ang II type 2 receptor (AT2R), respectively. The effect of Ang-(1-5) on ANP secretion was investigated using isolated perfused beating rat atria. Ang-(1-5) stimulated high pacing frequency-induced ANP secretion in a dose-dependent manner. Ang-(1-5)-induced ANP secreti
- ACE_cytoplasm (sa29): level 1 if sa200 = 1 and sa37 = 0; otherwise 0
   inputs: estradiol_simple_molecule_cytoplasm (sa200) (activates), Calcitriol_simple_molecule_cell (inhibits)
   PMID 26562171, PMID 28944831
   Addition of estradiol (E2) to HUVEC cells induces a concentration-dependent increase of ACE1 and ACE2 mRNA expression and ACE1, but not ACE2, protein levels. ACE1 and ACE2 enzymatic activities are also induced with E2. These effects were mediated through estrogen receptor alpha activation, since ER antagonists ICI 182780 and MPP completely abolishes the effect of E2. PMID:26562171 Calcitriol inhibits ACE and AT1R expression, and induces ACE2 expression in LPS-treated rat PMVECs. PMID:28944831
- ACE2_cytoplasm (sa30): level 1 if (sa169 = 1 or sa201 = 1) and sa168 = 1 and sa38 = 0 or sa165 = 0 or sa168 = 1 and sa54 = 1 or sa168 = 1 and sa202 = 0 and sa203 = 0; otherwise 0
   inputs: ACE2_gene (activates), estradiol_simple_molecule_cytoplasm (sa169) (activates), S (inhibits), Calcitriol_simple_molecule_cytoplasm (activates), SARS-CoV-2 infection_phenotype (inhibits), aging_phenotype (activates), hypertension_phenotype (inhibits),  Diabetes mellitus, type II_phenotype (inhibits)
   PMID 32432918, PMID 19864379, PMID 26562171, PMID 28944831, PMID 32408336, PMID 32432657
   Human bronchial epithelial cells treated with 17-beta-estradiol (E2), expressed lower levels of ACE2 mRNA compared with the vehicle-treated controls. The levels of TMPRSS2 mRNA were not affected by E2 treatment. PMID:32432918 Addition of estradiol (E2) to HUVEC cells induces a concentration-dependent increase of ACE1 and ACE2 mRNA expression and ACE1, but not ACE2, protein levels. ACE1 and ACE2 enzymatic activities are also induced with E2. These effects were mediated through estrogen receptor alpha activation, since ER antagonists ICI 182780 and MPP completely abolishes the effect of E2. PMID
- angiotensin 1-5_simple_molecule: level 1 if sa24 = 1 and sa100 = 1; otherwise 0
   inputs: angiotensin 1-7_simple_molecule_cytoplasm (activates), ACE_cytoplasm (sa100) (activates)
   PMID 10969042
   Incubation of Ang1-9 with ACE in vitro generated Ang1-7 and Ang1-5, apparently by sequential cleavage of C-terminal dipeptides. PMID:10969042
- AGT: level 1 if sa134 = 1; otherwise 0
   inputs: ethynylestradiol_simple_molecule (activates)
   PMID 8351287
   The effects of ethynylestradiol (EE) on liver AOG mRNA and plasma AOG has been tested in intact male and ovariectomized female rats, as well as in hypophysectomized male rats. EE stimulated both variables to a comparable extent and in a dose-dependent manner. However, its effect on plasma AOG was significantly higher in female than in male rats. PMID:8351287
- TMPRSS2: level 1 if sa132 = 1; otherwise 0
   inputs: androgen_simple_molecule (activates)
   PMID 10485450
   The expression level of TMPRSS2 increased 6-fold in androgen stimulated LNCaP cells. PMID:10485450
- alamandine_simple_molecule: level 1 if sa24 = 1 or sa51 = 1 and sa30 = 1; otherwise 0
   inputs: angiotensin 1-7_simple_molecule_cytoplasm (activates), angiotensin A_simple_molecule (activates), ACE2_cytoplasm (sa30) (activates)
   PMID 23446738, PMID 23446738
   Ang-(1–7) can be processed to alamandine in the isolated rat heart. PMID:23446738 Using mass spectrometry the authors identified alamandine as a product of the catalytic hydrolysis of the octapeptide Ala1-AngII (angiotensin A) by human ACE2. They demonstrate that alamandine can be formed in the rat heart after Ang-(1–7) perfusion with the use of selected reaction monitoring-mass spectrometry. This indicates that the cardiac tissue contains all necessary components to promote the decarboxylation of the Ang-(1–7) N-terminal aspartate amino acid residue. The sequence of alamandine is very similar
- MRGPRD_cytoplasm (sa50): level 1 if sa94 = 1 and sa49 = 1 or sa94 = 1 and sa24 = 1; otherwise 0
   inputs: MRGPRD_cytoplasm (sa94) (activates), alamandine_simple_molecule (activates), angiotensin 1-7_simple_molecule_cytoplasm (activates)
   PMID 23446738, PMID 27217404
   To further address the role of MrgD in the alamandine effects, binding and functional studies in human MrgD-transfected cells were performed. Fluorescent-labeled alamandine specifically binds to MrgD-stably CHO cells transfected with human proteins. PMID:23446738 Angiotensin (Ang)-(1-7) has cardiovascular protective effects and is the opponent of the often detrimental Ang II within the renin-angiotensin system. The study aimed to identify a second messenger stimulated by Ang-(1-7) allowing confirmation as well as discovery of the heptapeptide's receptors. Ang-(1-7) elevates cAMP concentration
- angiotensin A_simple_molecule: level 1 if sa23 = 1; otherwise 0
   inputs: angiotensin II_simple_molecule_cytoplasm (activates)
   PMID 17138938
   Chromatographic purification and structural analysis by matrix-assisted laser desorption/ionisation time-of-flight/time-of-flight (MALDI-TOF/TOF) revealed an angiotensin octapeptide with the sequence Ala-Arg-Val-Tyr-Ile-His-Pro-Phe, which differs from Ang II in Ala1 instead of Asp1. Des[Asp1]-[Ala1]-Ang II, in the following named Angiotensin A (Ang A), is most likely generated enzymatically. In the presence of mononuclear leukocytes, Ang II is converted to Ang A by decarboxylation of Asp1. PMID:17138938
- vasoconstriction_phenotype: level 1 if sa25 = 1 or sa27 = 1 or sa156 = 1 or sa50 = 1 or sa102 = 1; otherwise 0
   inputs: AGTR2_cytoplasm (sa25) (activates), MAS1_cytoplasm (sa27) (activates), LNPEP_cytoplasm (sa156) (activates), MRGPRD_cytoplasm (sa50) (activates), AGTR1_cytoplasm (sa102) (activates)
   PMID 30404071, PMID 12829792, PMID 9493859, PMID 23446738, PMID 30404071
   AT2R is involved in vasodilatation and regulates pancreas development. PMID:30404071 Mas-deficient aortas lose their Ang-(1-7)-induced relaxation response. PMID:12829792 AngIV-binding at AT4 sites causes a vasodilatory effect probably via endothelial cell release of NO. Originally identified as endothelium-derived relaxing factor, NO is released by vascular endothelial cells and smooth muscle cells. NO release leads to an increase in cGMP production and vasodilation. PMID:9493859 As previously reported for angiotensin (1-7), alamandine produces endothelial-dependent vasorelaxation in aortic ri